2,4,5,2',4',5'-hexachlorobiphenyl (part 20 of 20)
Mus musculus, Comparative Toxicogenomics Database, MeSH C014024

- [2,4,4'-trichlorobiphenyl co-treated with 2,5,2',5'-tetrachlorobiphenyl co-treated with 2,4,5,2',5'-pentachlorobiphenyl co-treated with 2,2',3',4,4',5-hexachlorobiphenyl co-treated with 2,4,5,2',4',5'-hexachlorobiphenyl co-treated with PCB 180] results in decreased expression of WASF3 mRNA (PMID 25510870)
- [2,4,4'-trichlorobiphenyl co-treated with 2,5,2',5'-tetrachlorobiphenyl co-treated with 2,4,5,2',5'-pentachlorobiphenyl co-treated with 2,2',3',4,4',5-hexachlorobiphenyl co-treated with 2,4,5,2',4',5'-hexachlorobiphenyl co-treated with PCB 180] results in decreased expression of WDR41 mRNA (PMID 25510870)
- [2,4,4'-trichlorobiphenyl co-treated with 2,5,2',5'-tetrachlorobiphenyl co-treated with 2,4,5,2',5'-pentachlorobiphenyl co-treated with 2,2',3',4,4',5-hexachlorobiphenyl co-treated with 2,4,5,2',4',5'-hexachlorobiphenyl co-treated with PCB 180] results in increased expression of WDR45B mRNA (PMID 25510870)
- [2,4,4'-trichlorobiphenyl co-treated with 2,5,2',5'-tetrachlorobiphenyl co-treated with 2,4,5,2',5'-pentachlorobiphenyl co-treated with 2,2',3',4,4',5-hexachlorobiphenyl co-treated with 2,4,5,2',4',5'-hexachlorobiphenyl co-treated with PCB 180] results in decreased expression of WDR72 mRNA (PMID 25510870)
- [2,4,4'-trichlorobiphenyl co-treated with 2,5,2',5'-tetrachlorobiphenyl co-treated with 2,4,5,2',5'-pentachlorobiphenyl co-treated with 2,2',3',4,4',5-hexachlorobiphenyl co-treated with 2,4,5,2',4',5'-hexachlorobiphenyl co-treated with PCB 180] results in increased expression of WDR95 mRNA (PMID 25510870)
- [2,4,4'-trichlorobiphenyl co-treated with 2,5,2',5'-tetrachlorobiphenyl co-treated with 2,4,5,2',5'-pentachlorobiphenyl co-treated with 2,2',3',4,4',5-hexachlorobiphenyl co-treated with 2,4,5,2',4',5'-hexachlorobiphenyl co-treated with PCB 180] results in decreased expression of WFDC2 mRNA (PMID 25510870)
- [2,4,4'-trichlorobiphenyl co-treated with 2,5,2',5'-tetrachlorobiphenyl co-treated with 2,4,5,2',5'-pentachlorobiphenyl co-treated with 2,2',3',4,4',5-hexachlorobiphenyl co-treated with 2,4,5,2',4',5'-hexachlorobiphenyl co-treated with PCB 180] results in decreased expression of WNT2B mRNA (PMID 25510870)
- [2,4,4'-trichlorobiphenyl co-treated with 2,5,2',5'-tetrachlorobiphenyl co-treated with 2,4,5,2',5'-pentachlorobiphenyl co-treated with 2,2',3',4,4',5-hexachlorobiphenyl co-treated with 2,4,5,2',4',5'-hexachlorobiphenyl co-treated with PCB 180] results in decreased expression of WNT8B mRNA (PMID 25510870)
- [2,4,4'-trichlorobiphenyl co-treated with 2,5,2',5'-tetrachlorobiphenyl co-treated with 2,4,5,2',5'-pentachlorobiphenyl co-treated with 2,2',3',4,4',5-hexachlorobiphenyl co-treated with 2,4,5,2',4',5'-hexachlorobiphenyl co-treated with PCB 180] results in increased expression of WWOX mRNA (PMID 25510870)
- [2,4,4'-trichlorobiphenyl co-treated with 2,5,2',5'-tetrachlorobiphenyl co-treated with 2,4,5,2',5'-pentachlorobiphenyl co-treated with 2,2',3',4,4',5-hexachlorobiphenyl co-treated with 2,4,5,2',4',5'-hexachlorobiphenyl co-treated with PCB 180] results in decreased expression of XCR1 mRNA (PMID 25510870)
- [2,4,4'-trichlorobiphenyl co-treated with 2,5,2',5'-tetrachlorobiphenyl co-treated with 2,4,5,2',5'-pentachlorobiphenyl co-treated with 2,2',3',4,4',5-hexachlorobiphenyl co-treated with 2,4,5,2',4',5'-hexachlorobiphenyl co-treated with PCB 180] results in decreased expression of XK mRNA (PMID 25510870)
- [2,4,4'-trichlorobiphenyl co-treated with 2,5,2',5'-tetrachlorobiphenyl co-treated with 2,4,5,2',5'-pentachlorobiphenyl co-treated with 2,2',3',4,4',5-hexachlorobiphenyl co-treated with 2,4,5,2',4',5'-hexachlorobiphenyl co-treated with PCB 180] results in increased expression of XKR7 mRNA (PMID 25510870)
- [2,4,4'-trichlorobiphenyl co-treated with 2,5,2',5'-tetrachlorobiphenyl co-treated with 2,4,5,2',5'-pentachlorobiphenyl co-treated with 2,2',3',4,4',5-hexachlorobiphenyl co-treated with 2,4,5,2',4',5'-hexachlorobiphenyl co-treated with PCB 180] results in increased expression of XPO7 mRNA (PMID 25510870)
- [2,4,4'-trichlorobiphenyl co-treated with 2,5,2',5'-tetrachlorobiphenyl co-treated with 2,4,5,2',5'-pentachlorobiphenyl co-treated with 2,2',3',4,4',5-hexachlorobiphenyl co-treated with 2,4,5,2',4',5'-hexachlorobiphenyl co-treated with PCB 180] results in increased expression of YPEL1 mRNA (PMID 25510870)
- [3,4,5,3',4'-pentachlorobiphenyl co-treated with 2,4,5,2',4',5'-hexachlorobiphenyl co-treated with Diethylnitrosamine] results in increased expression of YWHAB protein (PMID 23457121)
- [3,4,5,3',4'-pentachlorobiphenyl co-treated with 2,4,5,2',4',5'-hexachlorobiphenyl co-treated with Diethylnitrosamine] results in increased expression of YWHAZ protein (PMID 23457121)
- [2,4,4'-trichlorobiphenyl co-treated with 2,5,2',5'-tetrachlorobiphenyl co-treated with 2,4,5,2',5'-pentachlorobiphenyl co-treated with 2,2',3',4,4',5-hexachlorobiphenyl co-treated with 2,4,5,2',4',5'-hexachlorobiphenyl co-treated with PCB 180] results in increased expression of ZBTB10 mRNA (PMID 25510870)
- [2,4,4'-trichlorobiphenyl co-treated with 2,5,2',5'-tetrachlorobiphenyl co-treated with 2,4,5,2',5'-pentachlorobiphenyl co-treated with 2,2',3',4,4',5-hexachlorobiphenyl co-treated with 2,4,5,2',4',5'-hexachlorobiphenyl co-treated with PCB 180] results in increased expression of ZBTB20 mRNA (PMID 25510870)
- [2,4,4'-trichlorobiphenyl co-treated with 2,5,2',5'-tetrachlorobiphenyl co-treated with 2,4,5,2',5'-pentachlorobiphenyl co-treated with 2,2',3',4,4',5-hexachlorobiphenyl co-treated with 2,4,5,2',4',5'-hexachlorobiphenyl co-treated with PCB 180] results in increased expression of ZBTB39 mRNA (PMID 25510870)
- [2,4,4'-trichlorobiphenyl co-treated with 2,5,2',5'-tetrachlorobiphenyl co-treated with 2,4,5,2',5'-pentachlorobiphenyl co-treated with 2,2',3',4,4',5-hexachlorobiphenyl co-treated with 2,4,5,2',4',5'-hexachlorobiphenyl co-treated with PCB 180] results in decreased expression of ZBTB49 mRNA (PMID 25510870)
- [2,4,4'-trichlorobiphenyl co-treated with 2,5,2',5'-tetrachlorobiphenyl co-treated with 2,4,5,2',5'-pentachlorobiphenyl co-treated with 2,2',3',4,4',5-hexachlorobiphenyl co-treated with 2,4,5,2',4',5'-hexachlorobiphenyl co-treated with PCB 180] results in decreased expression of ZBTB7B mRNA (PMID 25510870)
- [2,4,4'-trichlorobiphenyl co-treated with 2,5,2',5'-tetrachlorobiphenyl co-treated with 2,4,5,2',5'-pentachlorobiphenyl co-treated with 2,2',3',4,4',5-hexachlorobiphenyl co-treated with 2,4,5,2',4',5'-hexachlorobiphenyl co-treated with PCB 180] results in decreased expression of ZCCHC13 mRNA (PMID 25510870)
- [2,4,4'-trichlorobiphenyl co-treated with 2,5,2',5'-tetrachlorobiphenyl co-treated with 2,4,5,2',5'-pentachlorobiphenyl co-treated with 2,2',3',4,4',5-hexachlorobiphenyl co-treated with 2,4,5,2',4',5'-hexachlorobiphenyl co-treated with PCB 180] results in increased expression of ZEB1 mRNA (PMID 25510870)
- [2,4,4'-trichlorobiphenyl co-treated with 2,5,2',5'-tetrachlorobiphenyl co-treated with 2,4,5,2',5'-pentachlorobiphenyl co-treated with 2,2',3',4,4',5-hexachlorobiphenyl co-treated with 2,4,5,2',4',5'-hexachlorobiphenyl co-treated with PCB 180] results in increased expression of ZFHX4 mRNA (PMID 25510870)
- [2,4,4'-trichlorobiphenyl co-treated with 2,5,2',5'-tetrachlorobiphenyl co-treated with 2,4,5,2',5'-pentachlorobiphenyl co-treated with 2,2',3',4,4',5-hexachlorobiphenyl co-treated with 2,4,5,2',4',5'-hexachlorobiphenyl co-treated with PCB 180] results in increased expression of ZFP157 mRNA (PMID 25510870)
- [2,4,4'-trichlorobiphenyl co-treated with 2,5,2',5'-tetrachlorobiphenyl co-treated with 2,4,5,2',5'-pentachlorobiphenyl co-treated with 2,2',3',4,4',5-hexachlorobiphenyl co-treated with 2,4,5,2',4',5'-hexachlorobiphenyl co-treated with PCB 180] results in increased expression of ZFP182 mRNA (PMID 25510870)
- [2,4,4'-trichlorobiphenyl co-treated with 2,5,2',5'-tetrachlorobiphenyl co-treated with 2,4,5,2',5'-pentachlorobiphenyl co-treated with 2,2',3',4,4',5-hexachlorobiphenyl co-treated with 2,4,5,2',4',5'-hexachlorobiphenyl co-treated with PCB 180] results in increased expression of ZFP184 mRNA (PMID 25510870)
- [2,4,4'-trichlorobiphenyl co-treated with 2,5,2',5'-tetrachlorobiphenyl co-treated with 2,4,5,2',5'-pentachlorobiphenyl co-treated with 2,2',3',4,4',5-hexachlorobiphenyl co-treated with 2,4,5,2',4',5'-hexachlorobiphenyl co-treated with PCB 180] results in decreased expression of ZFP282 mRNA (PMID 25510870)
- [2,4,4'-trichlorobiphenyl co-treated with 2,5,2',5'-tetrachlorobiphenyl co-treated with 2,4,5,2',5'-pentachlorobiphenyl co-treated with 2,2',3',4,4',5-hexachlorobiphenyl co-treated with 2,4,5,2',4',5'-hexachlorobiphenyl co-treated with PCB 180] results in increased expression of ZFP366 mRNA (PMID 25510870)
- [2,4,4'-trichlorobiphenyl co-treated with 2,5,2',5'-tetrachlorobiphenyl co-treated with 2,4,5,2',5'-pentachlorobiphenyl co-treated with 2,2',3',4,4',5-hexachlorobiphenyl co-treated with 2,4,5,2',4',5'-hexachlorobiphenyl co-treated with PCB 180] results in decreased expression of ZFP367 mRNA (PMID 25510870)
- [2,4,4'-trichlorobiphenyl co-treated with 2,5,2',5'-tetrachlorobiphenyl co-treated with 2,4,5,2',5'-pentachlorobiphenyl co-treated with 2,2',3',4,4',5-hexachlorobiphenyl co-treated with 2,4,5,2',4',5'-hexachlorobiphenyl co-treated with PCB 180] results in increased expression of ZFP369 mRNA (PMID 25510870)
- [2,4,4'-trichlorobiphenyl co-treated with 2,5,2',5'-tetrachlorobiphenyl co-treated with 2,4,5,2',5'-pentachlorobiphenyl co-treated with 2,2',3',4,4',5-hexachlorobiphenyl co-treated with 2,4,5,2',4',5'-hexachlorobiphenyl co-treated with PCB 180] results in decreased expression of ZFP36L3 mRNA (PMID 25510870)
- [2,4,4'-trichlorobiphenyl co-treated with 2,5,2',5'-tetrachlorobiphenyl co-treated with 2,4,5,2',5'-pentachlorobiphenyl co-treated with 2,2',3',4,4',5-hexachlorobiphenyl co-treated with 2,4,5,2',4',5'-hexachlorobiphenyl co-treated with PCB 180] results in decreased expression of ZFP385C mRNA (PMID 25510870)
- [2,4,4'-trichlorobiphenyl co-treated with 2,5,2',5'-tetrachlorobiphenyl co-treated with 2,4,5,2',5'-pentachlorobiphenyl co-treated with 2,2',3',4,4',5-hexachlorobiphenyl co-treated with 2,4,5,2',4',5'-hexachlorobiphenyl co-treated with PCB 180] results in increased expression of ZFP397 mRNA (PMID 25510870)
- [2,4,4'-trichlorobiphenyl co-treated with 2,5,2',5'-tetrachlorobiphenyl co-treated with 2,4,5,2',5'-pentachlorobiphenyl co-treated with 2,2',3',4,4',5-hexachlorobiphenyl co-treated with 2,4,5,2',4',5'-hexachlorobiphenyl co-treated with PCB 180] results in decreased expression of ZFP42 mRNA (PMID 25510870)
- [2,4,4'-trichlorobiphenyl co-treated with 2,5,2',5'-tetrachlorobiphenyl co-treated with 2,4,5,2',5'-pentachlorobiphenyl co-treated with 2,2',3',4,4',5-hexachlorobiphenyl co-treated with 2,4,5,2',4',5'-hexachlorobiphenyl co-treated with PCB 180] results in increased expression of ZFP422 mRNA (PMID 25510870)
- [2,4,4'-trichlorobiphenyl co-treated with 2,5,2',5'-tetrachlorobiphenyl co-treated with 2,4,5,2',5'-pentachlorobiphenyl co-treated with 2,2',3',4,4',5-hexachlorobiphenyl co-treated with 2,4,5,2',4',5'-hexachlorobiphenyl co-treated with PCB 180] results in decreased expression of ZFP459 mRNA (PMID 25510870)
- [2,4,4'-trichlorobiphenyl co-treated with 2,5,2',5'-tetrachlorobiphenyl co-treated with 2,4,5,2',5'-pentachlorobiphenyl co-treated with 2,2',3',4,4',5-hexachlorobiphenyl co-treated with 2,4,5,2',4',5'-hexachlorobiphenyl co-treated with PCB 180] results in decreased expression of ZFP467 mRNA (PMID 25510870)
- [2,4,4'-trichlorobiphenyl co-treated with 2,5,2',5'-tetrachlorobiphenyl co-treated with 2,4,5,2',5'-pentachlorobiphenyl co-treated with 2,2',3',4,4',5-hexachlorobiphenyl co-treated with 2,4,5,2',4',5'-hexachlorobiphenyl co-treated with PCB 180] results in increased expression of ZFP473 mRNA (PMID 25510870)
- [2,4,4'-trichlorobiphenyl co-treated with 2,5,2',5'-tetrachlorobiphenyl co-treated with 2,4,5,2',5'-pentachlorobiphenyl co-treated with 2,2',3',4,4',5-hexachlorobiphenyl co-treated with 2,4,5,2',4',5'-hexachlorobiphenyl co-treated with PCB 180] results in increased expression of ZFP523 mRNA (PMID 25510870)
- [2,4,4'-trichlorobiphenyl co-treated with 2,5,2',5'-tetrachlorobiphenyl co-treated with 2,4,5,2',5'-pentachlorobiphenyl co-treated with 2,2',3',4,4',5-hexachlorobiphenyl co-treated with 2,4,5,2',4',5'-hexachlorobiphenyl co-treated with PCB 180] results in increased expression of ZFP526 mRNA (PMID 25510870)
- [2,4,4'-trichlorobiphenyl co-treated with 2,5,2',5'-tetrachlorobiphenyl co-treated with 2,4,5,2',5'-pentachlorobiphenyl co-treated with 2,2',3',4,4',5-hexachlorobiphenyl co-treated with 2,4,5,2',4',5'-hexachlorobiphenyl co-treated with PCB 180] results in increased expression of ZFP57 mRNA (PMID 25510870)
- [2,4,4'-trichlorobiphenyl co-treated with 2,5,2',5'-tetrachlorobiphenyl co-treated with 2,4,5,2',5'-pentachlorobiphenyl co-treated with 2,2',3',4,4',5-hexachlorobiphenyl co-treated with 2,4,5,2',4',5'-hexachlorobiphenyl co-treated with PCB 180] results in increased expression of ZFP606 mRNA (PMID 25510870)
- [2,4,4'-trichlorobiphenyl co-treated with 2,5,2',5'-tetrachlorobiphenyl co-treated with 2,4,5,2',5'-pentachlorobiphenyl co-treated with 2,2',3',4,4',5-hexachlorobiphenyl co-treated with 2,4,5,2',4',5'-hexachlorobiphenyl co-treated with PCB 180] results in increased expression of ZFP646 mRNA (PMID 25510870)
- [2,4,4'-trichlorobiphenyl co-treated with 2,5,2',5'-tetrachlorobiphenyl co-treated with 2,4,5,2',5'-pentachlorobiphenyl co-treated with 2,2',3',4,4',5-hexachlorobiphenyl co-treated with 2,4,5,2',4',5'-hexachlorobiphenyl co-treated with PCB 180] results in increased expression of ZFP647 mRNA (PMID 25510870)
- [2,4,4'-trichlorobiphenyl co-treated with 2,5,2',5'-tetrachlorobiphenyl co-treated with 2,4,5,2',5'-pentachlorobiphenyl co-treated with 2,2',3',4,4',5-hexachlorobiphenyl co-treated with 2,4,5,2',4',5'-hexachlorobiphenyl co-treated with PCB 180] results in increased expression of ZFP7 mRNA (PMID 25510870)
- [2,4,4'-trichlorobiphenyl co-treated with 2,5,2',5'-tetrachlorobiphenyl co-treated with 2,4,5,2',5'-pentachlorobiphenyl co-treated with 2,2',3',4,4',5-hexachlorobiphenyl co-treated with 2,4,5,2',4',5'-hexachlorobiphenyl co-treated with PCB 180] results in increased expression of ZFP772 mRNA (PMID 25510870)
- [2,4,4'-trichlorobiphenyl co-treated with 2,5,2',5'-tetrachlorobiphenyl co-treated with 2,4,5,2',5'-pentachlorobiphenyl co-treated with 2,2',3',4,4',5-hexachlorobiphenyl co-treated with 2,4,5,2',4',5'-hexachlorobiphenyl co-treated with PCB 180] results in increased expression of ZFP868 mRNA (PMID 25510870)
- [2,4,4'-trichlorobiphenyl co-treated with 2,5,2',5'-tetrachlorobiphenyl co-treated with 2,4,5,2',5'-pentachlorobiphenyl co-treated with 2,2',3',4,4',5-hexachlorobiphenyl co-treated with 2,4,5,2',4',5'-hexachlorobiphenyl co-treated with PCB 180] results in increased expression of ZFP874B mRNA (PMID 25510870)
- [2,4,4'-trichlorobiphenyl co-treated with 2,5,2',5'-tetrachlorobiphenyl co-treated with 2,4,5,2',5'-pentachlorobiphenyl co-treated with 2,2',3',4,4',5-hexachlorobiphenyl co-treated with 2,4,5,2',4',5'-hexachlorobiphenyl co-treated with PCB 180] results in increased expression of ZFP933 mRNA (PMID 25510870)
- [2,4,4'-trichlorobiphenyl co-treated with 2,5,2',5'-tetrachlorobiphenyl co-treated with 2,4,5,2',5'-pentachlorobiphenyl co-treated with 2,2',3',4,4',5-hexachlorobiphenyl co-treated with 2,4,5,2',4',5'-hexachlorobiphenyl co-treated with PCB 180] results in increased expression of ZFP944 mRNA (PMID 25510870)
- [2,4,4'-trichlorobiphenyl co-treated with 2,5,2',5'-tetrachlorobiphenyl co-treated with 2,4,5,2',5'-pentachlorobiphenyl co-treated with 2,2',3',4,4',5-hexachlorobiphenyl co-treated with 2,4,5,2',4',5'-hexachlorobiphenyl co-treated with PCB 180] results in increased expression of ZIC4 mRNA (PMID 25510870)
- [2,4,4'-trichlorobiphenyl co-treated with 2,5,2',5'-tetrachlorobiphenyl co-treated with 2,4,5,2',5'-pentachlorobiphenyl co-treated with 2,2',3',4,4',5-hexachlorobiphenyl co-treated with 2,4,5,2',4',5'-hexachlorobiphenyl co-treated with PCB 180] results in decreased expression of ZKSCAN17 mRNA (PMID 25510870)
- [2,4,4'-trichlorobiphenyl co-treated with 2,5,2',5'-tetrachlorobiphenyl co-treated with 2,4,5,2',5'-pentachlorobiphenyl co-treated with 2,2',3',4,4',5-hexachlorobiphenyl co-treated with 2,4,5,2',4',5'-hexachlorobiphenyl co-treated with PCB 180] results in decreased expression of ZMYND15 mRNA (PMID 25510870)
- [2,4,4'-trichlorobiphenyl co-treated with 2,5,2',5'-tetrachlorobiphenyl co-treated with 2,4,5,2',5'-pentachlorobiphenyl co-treated with 2,2',3',4,4',5-hexachlorobiphenyl co-treated with 2,4,5,2',4',5'-hexachlorobiphenyl co-treated with PCB 180] results in decreased expression of ZNHIT6 mRNA (PMID 25510870)
- [2,4,4'-trichlorobiphenyl co-treated with 2,5,2',5'-tetrachlorobiphenyl co-treated with 2,4,5,2',5'-pentachlorobiphenyl co-treated with 2,2',3',4,4',5-hexachlorobiphenyl co-treated with 2,4,5,2',4',5'-hexachlorobiphenyl co-treated with PCB 180] results in increased expression of ZSCAN30 mRNA (PMID 25510870)
- [2,4,4'-trichlorobiphenyl co-treated with 2,5,2',5'-tetrachlorobiphenyl co-treated with 2,4,5,2',5'-pentachlorobiphenyl co-treated with 2,2',3',4,4',5-hexachlorobiphenyl co-treated with 2,4,5,2',4',5'-hexachlorobiphenyl co-treated with PCB 180] results in increased expression of ZSWIM6 mRNA (PMID 25510870)
- [2,4,4'-trichlorobiphenyl co-treated with 2,5,2',5'-tetrachlorobiphenyl co-treated with 2,4,5,2',5'-pentachlorobiphenyl co-treated with 2,2',3',4,4',5-hexachlorobiphenyl co-treated with 2,4,5,2',4',5'-hexachlorobiphenyl co-treated with PCB 180] results in increased expression of ZWILCH mRNA (PMID 25510870)

Effects on cell and tissue processes:
- 2,4,5,2',4',5'-hexachlorobiphenyl results in increased apoptotic process, in Liver (PMID 15201435)
- Dopamine inhibits the reaction [[methylmercuric chloride co-treated with Dichlorodiphenyl Dichloroethylene co-treated with beta-hexachlorocyclohexane co-treated with Hexachlorobenzene co-treated with 2,2',3',4,4',5-hexachlorobiphenyl co-treated with 2,4,5,2',4',5'-hexachlorobiphenyl] results in increased cell death], in Cerebral Cortex, Neurons, Cells, Cultured (PMID 30075218)
- [methylmercuric chloride co-treated with Dichlorodiphenyl Dichloroethylene co-treated with beta-hexachlorocyclohexane co-treated with Hexachlorobenzene co-treated with 2,2',3',4,4',5-hexachlorobiphenyl co-treated with 2,4,5,2',4',5'-hexachlorobiphenyl] results in increased cell death, in Cerebral Cortex, Neurons, Cells, Cultured (PMID 30075218)
- 2,4,5,2',4',5'-hexachlorobiphenyl inhibits the reaction [TNF protein results in decreased cell growth], in 3T3-L1 Cells (PMID 29704545)
- 2,4,5,2',4',5'-hexachlorobiphenyl results in decreased cell population proliferation, in Cell Line, Tumor (PMID 25659934)
- 2,4,5,2',4',5'-hexachlorobiphenyl results in increased cell population proliferation, in Hepatocytes (PMID 15201435)
- [2,4,5,2',4',5'-hexachlorobiphenyl co-treated with PCB 180] results in increased cellular lipid metabolic process, in Adipocytes, Cell Line (PMID 24978599)
- 2,4,5,2',4',5'-hexachlorobiphenyl results in increased cellular lipid metabolic process, in Adipocytes, Cell Line (PMID 24978599)
- [2,4,5,2',5'-pentachlorobiphenyl co-treated with 2,4,5,2',4',5'-hexachlorobiphenyl co-treated with PCB 180] results in increased cellular lipid metabolic process, in Adipocytes, Cell Line (PMID 24978599)
- [2,4,5,2',5'-pentachlorobiphenyl co-treated with 2,4,5,2',4',5'-hexachlorobiphenyl] results in increased cellular lipid metabolic process, in Adipocytes, Cell Line (PMID 24978599)
- 2,4,5,2',4',5'-hexachlorobiphenyl affects ceramide biosynthetic process, in Embryo, Mammalian, Neural Stem Cells, Cell Line (PMID 34627992)
- [2,4,5,2',4',5'-hexachlorobiphenyl affects ceramide biosynthetic process] which results in decreased abundance of ceramide 1-phosphate, in Embryo, Mammalian, Neural Stem Cells, Cell Line (PMID 34627992)
- [Tetrachlorodibenzodioxin co-treated with bisphenol A co-treated with 2,4,5,2',4',5'-hexachlorobiphenyl co-treated with Diethylhexyl Phthalate] affects cholesterol metabolic process, in Liver (PMID 23756648)
- 2,4,5,2',4',5'-hexachlorobiphenyl results in increased detection of oxidative stress, in Cell Line, Tumor (PMID 25659934)
- [2,4,5,2',4',5'-hexachlorobiphenyl co-treated with PCB 180 co-treated with 2,4,5,2',5'-pentachlorobiphenyl] inhibits the reaction [Lipopolysaccharides results in increased endocytosis], in Macrophages, Cell Line (PMID 26141388)
- [2,4,5,2',4',5'-hexachlorobiphenyl co-treated with PCB 180] inhibits the reaction [Lipopolysaccharides results in increased endocytosis], in Macrophages, Cell Line (PMID 26141388)
- 2,4,5,2',4',5'-hexachlorobiphenyl inhibits the reaction [Lipopolysaccharides results in increased endocytosis], in Macrophages, Cell Line (PMID 26141388)
- [2,4,5,2',5'-pentachlorobiphenyl co-treated with 2,4,5,2',4',5'-hexachlorobiphenyl] inhibits the reaction [Lipopolysaccharides results in increased endocytosis], in Macrophages, Cell Line (PMID 26141388)
- [NR1I2 protein affects the susceptibility to 2,4,5,2',4',5'-hexachlorobiphenyl] which affects erythrocyte differentiation, in Bone Marrow (PMID 32352317)
- [NR1I2 protein affects the susceptibility to 2,4,5,2',4',5'-hexachlorobiphenyl] which affects erythrocyte differentiation, in Spleen (PMID 32352317)
- [bisphenol A co-treated with Tetrachlorodibenzodioxin co-treated with 2,4,5,2',4',5'-hexachlorobiphenyl co-treated with Diethylhexyl Phthalate] inhibits the reaction [[Dietary Fats co-treated with Sucrose] results in increased fat cell proliferation], in Subcutaneous Fat (PMID 25909471)
- [bisphenol A co-treated with Tetrachlorodibenzodioxin co-treated with 2,4,5,2',4',5'-hexachlorobiphenyl co-treated with Diethylhexyl Phthalate] inhibits the reaction [[Dietary Fats co-treated with Sucrose] results in increased fat cell proliferation], in Intra-Abdominal Fat (PMID 25909471)
- 2,4,5,2',4',5'-hexachlorobiphenyl affects ganglioside metabolic process, in Embryo, Mammalian, Neural Stem Cells, Cell Line (PMID 34627992)
- [2,4,5,2',4',5'-hexachlorobiphenyl affects ganglioside metabolic process] which results in decreased abundance of G(M1) Ganglioside, in Embryo, Mammalian, Neural Stem Cells, Cell Line (PMID 34627992)
- 2,4,5,2',4',5'-hexachlorobiphenyl results in decreased gap junction-mediated intercellular transport, in Sertoli Cells, Cell Line (PMID 35413382)
- [NR1I2 protein affects the susceptibility to 2,4,5,2',4',5'-hexachlorobiphenyl] which affects glutathione metabolic process, in Erythrocytes (PMID 32352317)
- [[NR1I2 protein affects the susceptibility to 2,4,5,2',4',5'-hexachlorobiphenyl] which affects glutathione metabolic process] which results in decreased abundance of Glutathione, in Erythrocytes (PMID 32352317)
- 2,4,5,2',4',5'-hexachlorobiphenyl results in increased intracellular accumulation of glycerol, in 3T3-L1 Cells (PMID 39793953)
- [2,4,4'-trichlorobiphenyl co-treated with 2,5,2',5'-tetrachlorobiphenyl co-treated with 2,4,5,2',5'-pentachlorobiphenyl co-treated with 2,2',3',4,4',5-hexachlorobiphenyl co-treated with 2,4,5,2',4',5'-hexachlorobiphenyl co-treated with PCB 180 co-treated with APP protein modified form] results in decreased long-term memory (PMID 26480858)
- 2,4,5,2',4',5'-hexachlorobiphenyl affects mammary gland morphogenesis, in Mammary Glands, Animal, Organoids, Cells, Cultured (PMID 26903627)
- 2,4,5,2',4',5'-hexachlorobiphenyl results in increased negative regulation of cellular metabolic process, in Sertoli Cells, Cell Line (PMID 35413382)
- [Tetrachlorodibenzodioxin co-treated with 2,4,5,2',4',5'-hexachlorobiphenyl co-treated with Diethylhexyl Phthalate co-treated with bisphenol A] results in increased positive regulation of feeding behavior (PMID 32784060)
- [[Tetrachlorodibenzodioxin co-treated with 2,4,5,2',4',5'-hexachlorobiphenyl co-treated with Diethylhexyl Phthalate co-treated with bisphenol A] results in increased positive regulation of feeding behavior] which results in decreased expression of LEP protein (PMID 32784060)
- 2,4,5,2',4',5'-hexachlorobiphenyl results in increased positive regulation of lipid storage, in 3T3-L1 Cells (PMID 39793953)
- Phloretin inhibits the reaction [2,4,5,2',4',5'-hexachlorobiphenyl results in increased positive regulation of lipid storage], in 3T3-L1 Cells (PMID 39793953)
- [Tetrachlorodibenzodioxin co-treated with 2,4,5,2',4',5'-hexachlorobiphenyl co-treated with Diethylhexyl Phthalate co-treated with bisphenol A] inhibits the reaction [Estrogens deficiency results in decreased response to glucose], in Blood (PMID 29175711)
- 2,4,5,2',4',5'-hexachlorobiphenyl affects sphingosine metabolic process, in Embryo, Mammalian, Neural Stem Cells, Cell Line (PMID 34627992)
- [2,4,5,2',4',5'-hexachlorobiphenyl affects sphingosine metabolic process] which results in decreased abundance of dihydrosphingosine 1-phosphate, in Embryo, Mammalian, Neural Stem Cells, Cell Line (PMID 34627992)
- [2,4,5,2',4',5'-hexachlorobiphenyl affects sphingosine metabolic process] which results in decreased abundance of sphingosine 1-phosphate, in Embryo, Mammalian, Neural Stem Cells, Cell Line (PMID 34627992)
- [bisphenol A co-treated with Diethylhexyl Phthalate co-treated with Tetrachlorodibenzodioxin co-treated with 2,4,5,2',4',5'-hexachlorobiphenyl] results in decreased triglyceride biosynthetic process, in Plasma (PMID 30722647)
- [Dietary Fats co-treated with Dietary Sucrose] inhibits the reaction [[bisphenol A co-treated with Diethylhexyl Phthalate co-treated with Tetrachlorodibenzodioxin co-treated with 2,4,5,2',4',5'-hexachlorobiphenyl] results in decreased triglyceride biosynthetic process], in Plasma (PMID 30722647)
- [Dietary Sucrose co-treated with Dietary Fats co-treated with bisphenol A co-treated with Diethylhexyl Phthalate co-treated with Tetrachlorodibenzodioxin co-treated with 2,4,5,2',4',5'-hexachlorobiphenyl] results in increased triglyceride biosynthetic process, in Liver (PMID 30722647)
- [Tetrachlorodibenzodioxin co-treated with 2,4,5,2',4',5'-hexachlorobiphenyl co-treated with Diethylhexyl Phthalate co-treated with bisphenol A] results in increased triglyceride biosynthetic process, in Liver (PMID 28433925)
- [Tetrachlorodibenzodioxin co-treated with bisphenol A co-treated with 2,4,5,2',4',5'-hexachlorobiphenyl co-treated with Diethylhexyl Phthalate co-treated with Dietary Fats] results in increased triglyceride biosynthetic process, in Liver (PMID 23756648)
